MNXR121958: RXN-7571.c

Reaction: 3-(imidazol-5-yl)pyruvate (MNXM1103) + L-alanine (MNXM1105732) = L-histidine (MNXM1107769) + pyruvate (MNXM23)
Mass and charge balanced.
Compounds:
- 3-(imidazol-5-yl)pyruvate (MNXM1103; chebi:58133), C6H5N2O3, charge -1, SMILES O=C([O-])C(=O)CC1=CN=CN1
- L-alanine (MNXM1105732; chebi:57972), C3H7NO2, charge 0, SMILES C[C@H]([NH3+])C(=O)[O-]
- L-histidine (MNXM1107769; chebi:57595), C6H9N3O2, charge 0, SMILES [NH3+][C@@H](CC1=CNC=N1)C(=O)[O-]
- pyruvate (MNXM23; chebi:15361), C3H3O3, charge -1, SMILES CC(=O)C(=O)[O-]
EC numbers: 2.6.1.58 (phenylalanine(histidine) transaminase)

The same reaction in each source database:
- MetaCyc RXN-7571: L-histidine + pyruvate <=> 3-(imidazol-5-yl)pyruvate + L-alanine
- ModelSEED rxn24313 (RXN-7571.c): Pyruvate + L-Histidine = L-Alanine + Imidazole pyruvate
- ModelSEED rxn38416 (RXN-7571.e): Pyruvate + L-Histidine = L-Alanine + Imidazole pyruvate
